RHEA:87819: L-cysteine(out) + H(+)(out) = L-cysteine(in) + H(+)(in)

Left side:
- L-cysteine [L-cysteine zwitterion] (outside): CHEBI:35235; formula C3H7NO2S, charge 0; SMILES [NH3+][C@@H](CS)C(=O)[O-]
- H(+) [hydron] (outside): CHEBI:15378; formula H, charge 1; SMILES [H+]
Right side:
- L-cysteine [L-cysteine zwitterion] (inside): CHEBI:35235; formula C3H7NO2S, charge 0; SMILES [NH3+][C@@H](CS)C(=O)[O-]
- H(+) [hydron] (inside): CHEBI:15378; formula H, charge 1; SMILES [H+]
Status: approved, transport across a membrane, chemically balanced.
Cross-references: MetaCyc RXN-14647

Enzymes curated in Swiss-Prot (1 proteins, 1 organisms):
- Arabidopsis thaliana (Mouse-ear cress): CAT6, Cationic amino acid transporter 6 (Q9LZ20; physiological direction left-to-right; curator inference; PMID:17052324)

Literature: PMID:8567681, PMID:9148914, PMID:12148530
